# 12-trans-Hydroxy juvenile hormone III
KEGG compound C16508

Properties
- Formula: C16H26O4
- Exact mass: 282.1831
- Mol weight: 282.37

Reactions
- Juvenile hormone III <=> 12-trans-Hydroxy juvenile hormone III (R08155)

Pathways
- Insect hormone biosynthesis (map00981)

Cross-references
- PubChem: 47205804
- NIKKAJI: J2.802.927F
